XL147 (part 1 of 2)
Mus musculus, Comparative Toxicogenomics Database, MeSH C581157

Interactions in context:
- [N-nitroso-tris-chloroethylurea co-treated with XL147] results in decreased expression of A2M mRNA (PMID 27935865)
- [N-nitroso-tris-chloroethylurea co-treated with XL147] results in decreased expression of ABCA8B mRNA (PMID 27935865)
- XL147 inhibits the reaction [N-nitroso-tris-chloroethylurea results in increased expression of ABHD14B mRNA] (PMID 29891994)
- [N-nitroso-tris-chloroethylurea co-treated with XL147] results in increased expression of ACOD1 mRNA (PMID 27935865)
- XL147 inhibits the reaction [N-nitroso-tris-chloroethylurea results in increased expression of ACTA2 mRNA] (PMID 29891994)
- [N-nitroso-tris-chloroethylurea co-treated with XL147] results in decreased expression of ACTG2 mRNA (PMID 27935865)
- [N-nitroso-tris-chloroethylurea co-treated with XL147] results in increased expression of ADAM8 mRNA (PMID 27935865)
- [N-nitroso-tris-chloroethylurea co-treated with XL147] results in decreased expression of ADCY5 mRNA (PMID 27935865)
- [N-nitroso-tris-chloroethylurea co-treated with XL147] results in decreased expression of ADCYAP1R1 mRNA (PMID 27935865)
- [N-nitroso-tris-chloroethylurea co-treated with XL147] results in decreased expression of ADGRA2 mRNA (PMID 27935865)
- [N-nitroso-tris-chloroethylurea co-treated with XL147] results in increased expression of ADGRG3 mRNA (PMID 27935865)
- [N-nitroso-tris-chloroethylurea co-treated with XL147] results in decreased expression of ADIPOQ mRNA (PMID 27935865)
- [N-nitroso-tris-chloroethylurea co-treated with XL147] results in decreased expression of ADORA1 mRNA (PMID 27935865)
- [N-nitroso-tris-chloroethylurea co-treated with XL147] results in decreased expression of AGBL1 mRNA (PMID 27935865)
- [N-nitroso-tris-chloroethylurea co-treated with XL147] results in decreased expression of AGTR2 mRNA (PMID 27935865)
- [N-nitroso-tris-chloroethylurea co-treated with XL147] results in increased expression of AKR1D1 mRNA (PMID 27935865)
- [N-nitroso-tris-chloroethylurea co-treated with XL147] results in increased expression of AMBP mRNA (PMID 27935865)
- [N-nitroso-tris-chloroethylurea co-treated with XL147] results in decreased expression of AOC3 mRNA (PMID 27935865)
- [N-nitroso-tris-chloroethylurea co-treated with XL147] results in increased expression of APOC2 mRNA (PMID 27935865)
- [N-nitroso-tris-chloroethylurea co-treated with XL147] results in decreased expression of APOL6 mRNA (PMID 27935865)
- [N-nitroso-tris-chloroethylurea co-treated with XL147] results in decreased expression of ARHGAP36 mRNA (PMID 27935865)
- XL147 inhibits the reaction [N-nitroso-tris-chloroethylurea results in increased expression of ARHGEF19 mRNA] (PMID 29891994)
- XL147 inhibits the reaction [N-nitroso-tris-chloroethylurea results in increased expression of ARMCX6 mRNA] (PMID 29891994)
- [N-nitroso-tris-chloroethylurea co-treated with XL147] results in decreased expression of ASB10 mRNA (PMID 27935865)
- XL147 inhibits the reaction [N-nitroso-tris-chloroethylurea results in increased expression of ASB13 mRNA] (PMID 29891994)
- [N-nitroso-tris-chloroethylurea co-treated with XL147] results in decreased expression of ASB16 mRNA (PMID 27935865)
- XL147 inhibits the reaction [N-nitroso-tris-chloroethylurea results in increased expression of ASCL2 mRNA] (PMID 29891994)
- [N-nitroso-tris-chloroethylurea co-treated with XL147] results in decreased expression of ATP1A2 mRNA (PMID 27935865)
- [N-nitroso-tris-chloroethylurea co-treated with XL147] results in increased expression of ATP1A3 mRNA (PMID 27935865)
- [N-nitroso-tris-chloroethylurea co-treated with XL147] results in decreased expression of AVPR1A mRNA (PMID 27935865)
- [N-nitroso-tris-chloroethylurea co-treated with XL147] results in decreased expression of B4GALNT2 mRNA (PMID 27935865)
- [N-nitroso-tris-chloroethylurea co-treated with XL147] results in increased expression of BEND4 mRNA (PMID 27935865)
- [N-nitroso-tris-chloroethylurea co-treated with XL147] results in decreased expression of BHLHA15 mRNA (PMID 27935865)
- [N-nitroso-tris-chloroethylurea co-treated with XL147] results in increased expression of BPIFA5 mRNA (PMID 27935865)
- [N-nitroso-tris-chloroethylurea co-treated with XL147] results in decreased expression of BPIFB1 mRNA (PMID 27935865)
- [N-nitroso-tris-chloroethylurea co-treated with XL147] results in decreased expression of BRICD5 mRNA (PMID 27935865)
- [N-nitroso-tris-chloroethylurea co-treated with XL147] results in decreased expression of BTN1A1 mRNA (PMID 27935865)
- [N-nitroso-tris-chloroethylurea co-treated with XL147] results in decreased expression of C1QTNF2 mRNA (PMID 27935865)
- [N-nitroso-tris-chloroethylurea co-treated with XL147] results in decreased expression of C1QTNF7 mRNA (PMID 27935865)
- [N-nitroso-tris-chloroethylurea co-treated with XL147] results in increased expression of C5AR1 mRNA (PMID 27935865)
- [N-nitroso-tris-chloroethylurea co-treated with XL147] results in increased expression of C5AR2 mRNA (PMID 27935865)
- XL147 inhibits the reaction [N-nitroso-tris-chloroethylurea results in increased expression of CAMK2N1 mRNA] (PMID 29891994)
- [N-nitroso-tris-chloroethylurea co-treated with XL147] results in decreased expression of CAR3 mRNA (PMID 27935865)
- XL147 inhibits the reaction [N-nitroso-tris-chloroethylurea results in increased expression of CARD10 mRNA] (PMID 29891994)
- XL147 inhibits the reaction [N-nitroso-tris-chloroethylurea results in increased expression of CBX4 mRNA] (PMID 29891994)
- [N-nitroso-tris-chloroethylurea co-treated with XL147] results in decreased expression of CCDC42 mRNA (PMID 27935865)
- [N-nitroso-tris-chloroethylurea co-treated with XL147] results in increased expression of CCL2 mRNA (PMID 27935865)
- [N-nitroso-tris-chloroethylurea co-treated with XL147] results in increased expression of CCL3 mRNA (PMID 27935865)
- [N-nitroso-tris-chloroethylurea co-treated with XL147] results in increased expression of CCL7 mRNA (PMID 27935865)
- [N-nitroso-tris-chloroethylurea co-treated with XL147] results in decreased expression of CCNA1 mRNA (PMID 27935865)
- XL147 inhibits the reaction [N-nitroso-tris-chloroethylurea results in increased expression of CCNA1 mRNA] (PMID 29891994)
- [N-nitroso-tris-chloroethylurea co-treated with XL147] results in decreased expression of CCNO mRNA (PMID 27935865)
- [N-nitroso-tris-chloroethylurea co-treated with XL147] results in increased expression of CD177 mRNA (PMID 27935865)
- [N-nitroso-tris-chloroethylurea co-treated with XL147] results in decreased expression of CD209F mRNA (PMID 27935865)
- [N-nitroso-tris-chloroethylurea co-treated with XL147] results in increased expression of CD5L mRNA (PMID 27935865)
- [N-nitroso-tris-chloroethylurea co-treated with XL147] results in decreased expression of CDC20B mRNA (PMID 27935865)
- [N-nitroso-tris-chloroethylurea co-treated with XL147] results in increased expression of CDH26 mRNA (PMID 27935865)
- [N-nitroso-tris-chloroethylurea co-treated with XL147] results in increased expression of CDHR1 mRNA (PMID 27935865)
- [N-nitroso-tris-chloroethylurea co-treated with XL147] results in increased expression of CELSR3 mRNA (PMID 27935865)
- [N-nitroso-tris-chloroethylurea co-treated with XL147] results in decreased expression of CFD mRNA (PMID 27935865)
- [N-nitroso-tris-chloroethylurea co-treated with XL147] results in increased expression of CHI3L1 mRNA (PMID 27935865)
- [N-nitroso-tris-chloroethylurea co-treated with XL147] results in increased expression of CHIL4 mRNA (PMID 27935865)
- [N-nitroso-tris-chloroethylurea co-treated with XL147] results in decreased expression of CHODL mRNA (PMID 27935865)
- [N-nitroso-tris-chloroethylurea co-treated with XL147] results in decreased expression of CHRDL1 mRNA (PMID 27935865)
- [N-nitroso-tris-chloroethylurea co-treated with XL147] results in decreased expression of CHRM2 mRNA (PMID 27935865)
- [N-nitroso-tris-chloroethylurea co-treated with XL147] results in increased expression of CHST5 mRNA (PMID 27935865)
- [N-nitroso-tris-chloroethylurea co-treated with XL147] results in decreased expression of CIDEC mRNA (PMID 27935865)
- [N-nitroso-tris-chloroethylurea co-treated with XL147] results in decreased expression of CKMT2 mRNA (PMID 27935865)
- [N-nitroso-tris-chloroethylurea co-treated with XL147] results in increased expression of CLEC4D mRNA (PMID 27935865)
- [N-nitroso-tris-chloroethylurea co-treated with XL147] results in increased expression of CLEC4E mRNA (PMID 27935865)
- [N-nitroso-tris-chloroethylurea co-treated with XL147] results in decreased expression of CNN1 mRNA (PMID 27935865)
- [N-nitroso-tris-chloroethylurea co-treated with XL147] results in decreased expression of CNTFR mRNA (PMID 27935865)
- [N-nitroso-tris-chloroethylurea co-treated with XL147] results in decreased expression of COLQ mRNA (PMID 27935865)
- [N-nitroso-tris-chloroethylurea co-treated with XL147] results in decreased expression of COX7A1 mRNA (PMID 27935865)
- [N-nitroso-tris-chloroethylurea co-treated with XL147] results in decreased expression of CPLX1 mRNA (PMID 27935865)
- XL147 inhibits the reaction [N-nitroso-tris-chloroethylurea results in increased expression of CREB1 mRNA] (PMID 29891994)
- [N-nitroso-tris-chloroethylurea co-treated with XL147] results in increased expression of CREB3L3 mRNA (PMID 27935865)
- [N-nitroso-tris-chloroethylurea co-treated with XL147] results in decreased expression of CRISP3 mRNA (PMID 27935865)
- [N-nitroso-tris-chloroethylurea co-treated with XL147] results in decreased expression of CRISPLD1 mRNA (PMID 27935865)
- [N-nitroso-tris-chloroethylurea co-treated with XL147] results in increased expression of CRXOS mRNA (PMID 27935865)
- XL147 inhibits the reaction [N-nitroso-tris-chloroethylurea results in increased expression of CRYL1 mRNA] (PMID 29891994)
- [N-nitroso-tris-chloroethylurea co-treated with XL147] results in increased expression of CSF3 mRNA (PMID 27935865)
- [N-nitroso-tris-chloroethylurea co-treated with XL147] results in increased expression of CSF3R mRNA (PMID 27935865)
- XL147 inhibits the reaction [N-nitroso-tris-chloroethylurea results in increased expression of CSRP1 mRNA] (PMID 29891994)
- XL147 inhibits the reaction [N-nitroso-tris-chloroethylurea results in increased expression of CTSC mRNA] (PMID 29891994)
- [N-nitroso-tris-chloroethylurea co-treated with XL147] results in decreased expression of CXCL12 mRNA (PMID 27935865)
- [N-nitroso-tris-chloroethylurea co-treated with XL147] results in increased expression of CXCL2 mRNA (PMID 27935865)
- [N-nitroso-tris-chloroethylurea co-treated with XL147] results in increased expression of CXCL3 mRNA (PMID 27935865)
- [N-nitroso-tris-chloroethylurea co-treated with XL147] results in increased expression of CXCL5 mRNA (PMID 27935865)
- [N-nitroso-tris-chloroethylurea co-treated with XL147] results in increased expression of CXCR2 mRNA (PMID 27935865)
- [N-nitroso-tris-chloroethylurea co-treated with XL147] results in decreased expression of CYP2D9 mRNA (PMID 27935865)
- [N-nitroso-tris-chloroethylurea co-treated with XL147] results in decreased expression of CYP2E1 mRNA (PMID 27935865)
- [N-nitroso-tris-chloroethylurea co-treated with XL147] results in decreased expression of CYP4A12A mRNA (PMID 27935865)
- [N-nitroso-tris-chloroethylurea co-treated with XL147] results in increased expression of CYP4F18 mRNA (PMID 27935865)
- [N-nitroso-tris-chloroethylurea co-treated with XL147] results in decreased expression of CYS1 mRNA (PMID 27935865)
- [N-nitroso-tris-chloroethylurea co-treated with XL147] results in decreased expression of DCAF12L1 mRNA (PMID 27935865)
- [N-nitroso-tris-chloroethylurea co-treated with XL147] results in decreased expression of DCHS1 mRNA (PMID 27935865)
- [N-nitroso-tris-chloroethylurea co-treated with XL147] results in decreased expression of DCPP1 mRNA (PMID 27935865)
- [N-nitroso-tris-chloroethylurea co-treated with XL147] results in decreased expression of DCPP2 mRNA (PMID 27935865)
- [N-nitroso-tris-chloroethylurea co-treated with XL147] results in decreased expression of DCPP3 mRNA (PMID 27935865)
- [N-nitroso-tris-chloroethylurea co-treated with XL147] results in increased expression of DEFB3 mRNA (PMID 27935865)
- [N-nitroso-tris-chloroethylurea co-treated with XL147] results in increased expression of DEGS2 mRNA (PMID 27935865)
- [N-nitroso-tris-chloroethylurea co-treated with XL147] results in decreased expression of DERL3 mRNA (PMID 27935865)
- XL147 inhibits the reaction [N-nitroso-tris-chloroethylurea results in increased expression of DHDH mRNA] (PMID 29891994)
- [N-nitroso-tris-chloroethylurea co-treated with XL147] results in decreased expression of DMBT1 mRNA (PMID 27935865)
- XL147 inhibits the reaction [N-nitroso-tris-chloroethylurea results in increased expression of DMBT1 mRNA] (PMID 29891994)
- [N-nitroso-tris-chloroethylurea co-treated with XL147] results in decreased expression of DMRTA1 mRNA (PMID 27935865)
- [N-nitroso-tris-chloroethylurea co-treated with XL147] results in decreased expression of DPT mRNA (PMID 27935865)
- [N-nitroso-tris-chloroethylurea co-treated with XL147] results in decreased expression of DRD1 mRNA (PMID 27935865)
- [N-nitroso-tris-chloroethylurea co-treated with XL147] results in decreased expression of EDN3 mRNA (PMID 27935865)
- XL147 inhibits the reaction [N-nitroso-tris-chloroethylurea results in increased expression of EEF1A2 mRNA] (PMID 29891994)
- [N-nitroso-tris-chloroethylurea co-treated with XL147] results in decreased expression of EGF mRNA (PMID 27935865)
- [N-nitroso-tris-chloroethylurea co-treated with XL147] results in decreased expression of EPHA3 mRNA (PMID 27935865)
- [N-nitroso-tris-chloroethylurea co-treated with XL147] results in decreased expression of EPHA5 mRNA (PMID 27935865)
- [N-nitroso-tris-chloroethylurea co-treated with XL147] results in decreased expression of EPYC mRNA (PMID 27935865)
- XL147 inhibits the reaction [N-nitroso-tris-chloroethylurea results in increased expression of F2RL1 mRNA] (PMID 29891994)
- [N-nitroso-tris-chloroethylurea co-treated with XL147] results in decreased expression of F2RL3 mRNA (PMID 27935865)
- XL147 inhibits the reaction [N-nitroso-tris-chloroethylurea results in increased expression of F3 mRNA] (PMID 29891994)
- [N-nitroso-tris-chloroethylurea co-treated with XL147] results in decreased expression of FAM13C mRNA (PMID 27935865)
- [N-nitroso-tris-chloroethylurea co-treated with XL147] results in decreased expression of FAM240B mRNA (PMID 27935865)
- XL147 inhibits the reaction [N-nitroso-tris-chloroethylurea results in increased expression of FAT2 mRNA] (PMID 29891994)
- [N-nitroso-tris-chloroethylurea co-treated with XL147] results in decreased expression of FBLN7 mRNA (PMID 27935865)
- [N-nitroso-tris-chloroethylurea co-treated with XL147] results in decreased expression of FBXO40 mRNA (PMID 27935865)
- [N-nitroso-tris-chloroethylurea co-treated with XL147] results in decreased expression of FCRL2 mRNA (PMID 27935865)
- XL147 inhibits the reaction [N-nitroso-tris-chloroethylurea results in increased expression of FHOD3 mRNA] (PMID 29891994)
- [N-nitroso-tris-chloroethylurea co-treated with XL147] results in decreased expression of FOXN4 mRNA (PMID 27935865)
- [N-nitroso-tris-chloroethylurea co-treated with XL147] results in increased expression of FPR2 mRNA (PMID 27935865)
- [N-nitroso-tris-chloroethylurea co-treated with XL147] results in decreased expression of FREM1 mRNA (PMID 27935865)
- [N-nitroso-tris-chloroethylurea co-treated with XL147] results in decreased expression of FRMPD4 mRNA (PMID 27935865)
- [N-nitroso-tris-chloroethylurea co-treated with XL147] results in decreased expression of FRZB mRNA (PMID 27935865)
- [N-nitroso-tris-chloroethylurea co-treated with XL147] results in decreased expression of GABRA4 mRNA (PMID 27935865)
- [N-nitroso-tris-chloroethylurea co-treated with XL147] results in increased expression of GAL3ST2 mRNA (PMID 27935865)
- [N-nitroso-tris-chloroethylurea co-treated with XL147] results in decreased expression of GASK1A mRNA (PMID 27935865)
- [N-nitroso-tris-chloroethylurea co-treated with XL147] results in increased expression of GCNT4 mRNA (PMID 27935865)
- [N-nitroso-tris-chloroethylurea co-treated with XL147] results in decreased expression of GDF10 mRNA (PMID 27935865)
- [N-nitroso-tris-chloroethylurea co-treated with XL147] results in decreased expression of GFRA3 mRNA (PMID 27935865)
- [N-nitroso-tris-chloroethylurea co-treated with XL147] results in decreased expression of GJA3 mRNA (PMID 27935865)
- [N-nitroso-tris-chloroethylurea co-treated with XL147] results in decreased expression of GPRASP2 mRNA (PMID 27935865)
- XL147 inhibits the reaction [N-nitroso-tris-chloroethylurea results in increased expression of GSTK1 mRNA] (PMID 29891994)
- XL147 inhibits the reaction [N-nitroso-tris-chloroethylurea results in increased expression of GSTZ1 mRNA] (PMID 29891994)
- XL147 inhibits the reaction [N-nitroso-tris-chloroethylurea results in increased expression of HES1 mRNA] (PMID 29891994)
- [N-nitroso-tris-chloroethylurea co-treated with XL147] results in decreased expression of HHIP mRNA (PMID 27935865)
- XL147 inhibits the reaction [N-nitroso-tris-chloroethylurea results in increased expression of HSD17B8 mRNA] (PMID 29891994)
- [N-nitroso-tris-chloroethylurea co-treated with XL147] results in increased expression of HTR2B mRNA (PMID 27935865)
- XL147 inhibits the reaction [N-nitroso-tris-chloroethylurea results in increased expression of IDH2 mRNA] (PMID 29891994)
- [N-nitroso-tris-chloroethylurea co-treated with XL147] results in decreased expression of IDO1 mRNA (PMID 27935865)
- XL147 inhibits the reaction [N-nitroso-tris-chloroethylurea results in increased expression of IFI27L2 mRNA] (PMID 29891994)
- [N-nitroso-tris-chloroethylurea co-treated with XL147] results in increased expression of IFITM6 mRNA (PMID 27935865)
- [N-nitroso-tris-chloroethylurea co-treated with XL147] results in increased expression of IGLL1 mRNA (PMID 27935865)
- [N-nitroso-tris-chloroethylurea co-treated with XL147] results in decreased expression of IIGP1 mRNA (PMID 27935865)
- [N-nitroso-tris-chloroethylurea co-treated with XL147] results in increased expression of IL19 mRNA (PMID 27935865)
- [N-nitroso-tris-chloroethylurea co-treated with XL147] results in increased expression of IL1B mRNA (PMID 27935865)
- [N-nitroso-tris-chloroethylurea co-treated with XL147] results in decreased expression of INMT mRNA (PMID 27935865)
- XL147 inhibits the reaction [N-nitroso-tris-chloroethylurea results in increased expression of IRF7 mRNA] (PMID 29891994)
- XL147 inhibits the reaction [N-nitroso-tris-chloroethylurea results in increased expression of IRS2 mRNA] (PMID 29891994)
- XL147 inhibits the reaction [N-nitroso-tris-chloroethylurea results in increased expression of ISG15 mRNA] (PMID 29891994)
- XL147 inhibits the reaction [N-nitroso-tris-chloroethylurea results in increased expression of ITPR1 mRNA] (PMID 29891994)
- XL147 inhibits the reaction [N-nitroso-tris-chloroethylurea results in increased expression of ITPR3 mRNA] (PMID 29891994)
- [N-nitroso-tris-chloroethylurea co-treated with XL147] results in decreased expression of JCHAIN mRNA (PMID 27935865)
- [N-nitroso-tris-chloroethylurea co-treated with XL147] results in decreased expression of KANK4 mRNA (PMID 27935865)
- [N-nitroso-tris-chloroethylurea co-treated with XL147] results in decreased expression of KBTBD12 mRNA (PMID 27935865)
- [N-nitroso-tris-chloroethylurea co-treated with XL147] results in decreased expression of KCNA1 mRNA (PMID 27935865)
- [N-nitroso-tris-chloroethylurea co-treated with XL147] results in decreased expression of KCNMA1 mRNA (PMID 27935865)
- [N-nitroso-tris-chloroethylurea co-treated with XL147] results in decreased expression of KLHL13 mRNA (PMID 27935865)
- [N-nitroso-tris-chloroethylurea co-treated with XL147] results in decreased expression of KLHL33 mRNA (PMID 27935865)
- [N-nitroso-tris-chloroethylurea co-treated with XL147] results in decreased expression of KLHL4 mRNA (PMID 27935865)
- [N-nitroso-tris-chloroethylurea co-treated with XL147] results in increased expression of KLK6 mRNA (PMID 27935865)
- [N-nitroso-tris-chloroethylurea co-treated with XL147] results in increased expression of KNG2 mRNA (PMID 27935865)
- [N-nitroso-tris-chloroethylurea co-treated with XL147] results in increased expression of KRT16 mRNA (PMID 27935865)
- [N-nitroso-tris-chloroethylurea co-treated with XL147] results in increased expression of KRT6B mRNA (PMID 27935865)
- [N-nitroso-tris-chloroethylurea co-treated with XL147] results in increased expression of KRT84 mRNA (PMID 27935865)
- XL147 inhibits the reaction [N-nitroso-tris-chloroethylurea results in increased expression of LETMD1 mRNA] (PMID 29891994)
- [N-nitroso-tris-chloroethylurea co-treated with XL147] results in increased expression of LILRA6 mRNA (PMID 27935865)
- [N-nitroso-tris-chloroethylurea co-treated with XL147] results in increased expression of LIN28A mRNA (PMID 27935865)
- [N-nitroso-tris-chloroethylurea co-treated with XL147] results in decreased expression of LIPF mRNA (PMID 27935865)
- [N-nitroso-tris-chloroethylurea co-treated with XL147] results in increased expression of LIPN mRNA (PMID 27935865)
- [N-nitroso-tris-chloroethylurea co-treated with XL147] results in decreased expression of LMAN1L mRNA (PMID 27935865)
- [N-nitroso-tris-chloroethylurea co-treated with XL147] results in increased expression of LMNTD1 mRNA (PMID 27935865)
- XL147 inhibits the reaction [N-nitroso-tris-chloroethylurea results in increased expression of LMO4 mRNA] (PMID 29891994)
- [N-nitroso-tris-chloroethylurea co-treated with XL147] results in decreased expression of LMOD3 mRNA (PMID 27935865)
